Mg_sensor regulon
Salmonella typhimurium LT2, RegPrecise 3

Biological process: Magnesium homeostasis
Effector: Magnesium ion, (Mg2+)
Regulator family: RF01056
Regulog: Mg_sensor - Enterobacteriales
Regulator type: RNA regulatory element
Size: 1 genes in 1 operons
Method: comparative genomics reconstruction; positions are relative to the first gene's start codon

Regulated operons:
- mgtA. Element: TTACCGGAGGCGACA... at -208 (score 119.8). Genes: mgtA (STM4456): Magnesium transporting ATPase, P-type 1 (EC 3.6.3.2).
